MNXR152285: D-Mannitol:ferricytochrome-c 2-oxidoreductase

Reaction: D-mannitol (MNXM1104590) + 2 Cytochrome c3 (MNXM731953) = D-fructose (MNXM1363862) + 2 H(+) (MNXM1) + 2 Cytochrome c2 (MNXM731962)
Mass and charge balanced.
EC numbers: 1.1.2.2 (mannitol dehydrogenase (cytochrome))

The same reaction in each source database:
- ModelSEED rxn00626 (D-Mannitol:ferricytochrome-c 2-oxidoreductase; R00865): 2 Cytochrome c3+ + D-Mannitol = 2 H+ + D-Fructose + 2 Cytochrome c2+
